Glycolysis/Gluconeogenesis in Trypanosoma cruzi Dm28c
Subsystem of iIS312_Amastigote, a genome-scale metabolic model of Trypanosoma cruzi Dm28c. It holds 29 reactions and 30 genes.

1. Glycerolkinase(reversible),glycosome
   ATP C10H12N5O13P3 + Glycerol <-> ADP C10H12N5O10P2 + Glycerol 3-phosphate + H+  (peroxisome/glyoxysome)
   Genes: TCDM_00189

2. Enolase, EC 4.2.1.11
   D-Glycerate 2-phosphate <-> H2O + Phosphoenolpyruvate  (cytosol)
   Genes: TCDM_02738 or TCDM_04067

3. Pyruvate kinase, EC 2.7.1.40
   ADP C10H12N5O10P2 + H+ + Phosphoenolpyruvate -> ATP C10H12N5O13P3 + Pyruvate  (cytosol)
   Genes: TCDM_00417 Closed in the default model.

4. Fumarase, EC 4.2.1.2
   Fumarate + H2O <-> L-Malate  (cytosol)
   Genes: TCDM_00874

5. Fumaratereductase,nad,glycosome
   Fumarate + H+ + NADH <-> NAD+ + Succinate  (peroxisome/glyoxysome)
   Genes: TCDM_07892

6. Phosphoglycerate mutase, EC 5.4.2.1, 5.4.2.11, 5.4.2.12
   D-Glycerate 2-phosphate <-> 3-Phospho-D-glycerate  (cytosol)
   Genes: TCDM_02244 or TCDM_09487 or TCDM_05955

7. Phosphoglycerate kinase, EC 2.7.2.3
   3-Phospho-D-glycerate + ATP C10H12N5O13P3 <-> 3-Phospho-D-glyceroyl phosphate + ADP C10H12N5O10P2  (cytosol)
   Genes: TCDM_02085 or TCDM_04469

8. Glycerol-3-phosphate dehydrogenase (FAD), mitochondrial, EC 1.1.99.5
   FAD [mitochondria] + Glycerol 3-phosphate [cytosol] -> Dihydroxyacetone phosphate [cytosol] + FADH2 [mitochondria]
   Genes: TCDM_01026

9. Glucose-6-phosphateisomerase,glycosome
   Alpha-D-glucose 6 phosphate <-> Beta D glucose 6 phosphate C6H11O9P  (peroxisome/glyoxysome)
   Genes: TCDM_05039

10. Glucose-6-phosphateisomerase,glycosome
   Beta D glucose 6 phosphate C6H11O9P <-> D-Fructose 6-phosphate  (peroxisome/glyoxysome)
   Genes: TCDM_05039

11. Phosphofructokinase,glycosome
   ATP C10H12N5O13P3 + D-Fructose 6-phosphate -> ADP C10H12N5O10P2 + D-Fructose 1,6-bisphosphate + H+  (peroxisome/glyoxysome)
   Genes: TCDM_00278

12. Fructosebisphosphatase,glycosomal
   D-Fructose 1,6-bisphosphate + H2O -> D-Fructose 6-phosphate + Phosphate  (peroxisome/glyoxysome)
   Genes: TCDM_05648

13. Glucose-6-phosphateisomerase,glycosome
   Alpha-D-glucose 6 phosphate <-> D-Fructose 6-phosphate  (peroxisome/glyoxysome)
   Genes: TCDM_05039

14. Fructose-bisphosphatealdolase,glycosome
   D-Fructose 1,6-bisphosphate <-> Dihydroxyacetone phosphate + Glyceraldehyde 3-phosphate  (peroxisome/glyoxysome)
   Genes: TCDM_01107

15. Triose-phosphateisomerase,glycosome
   Dihydroxyacetone phosphate <-> Glyceraldehyde 3-phosphate  (peroxisome/glyoxysome)
   Genes: TCDM_00802

16. Glyceraldehyde-3-phosphatedehydrogenase,glycosome
   Glyceraldehyde 3-phosphate + NAD+ + Phosphate <-> 3-Phospho-D-glyceroyl phosphate + H+ + NADH  (peroxisome/glyoxysome)
   Genes: TCDM_02134 or TCDM_07514 or TCDM_12034 or TCDM_13011

17. Phosphoglyceratekinase
   3-Phospho-D-glyceroyl phosphate + ADP C10H12N5O10P2 <-> 3-Phospho-D-glycerate + ATP C10H12N5O13P3  (peroxisome/glyoxysome)
   Genes: TCDM_14526

18. Sn-Glycerol-3-phosphate:NAD+ 2-oxidoreductase Glycerophospholipid metabolism EC:1.1.1.8, EC 1.1.1.94
   Dihydroxyacetone phosphate + H+ + NADH -> Glycerol 3-phosphate + NAD+  (peroxisome/glyoxysome)
   Genes: TCDM_07435

19. Aldose1epimerase-likeprotein
   A DASH D DASH glucose c <-> B DASH D DASH glucose c  (peroxisome/glyoxysome)
   Genes: TCDM_08335

20. Glucokinase
   ATP C10H12N5O13P3 + B DASH D DASH glucose c -> ADP C10H12N5O10P2 + Beta D glucose 6 phosphate C6H11O9P + H+  (peroxisome/glyoxysome)
   Genes: TCDM_06590

21. Pyruvate,phosphatedikinase.,glycosome
   ATP C10H12N5O13P3 + Phosphate + Pyruvate -> AMP C10H12N5O7P + H+ + Phosphoenolpyruvate + Diphosphate  (peroxisome/glyoxysome)
   Genes: TCDM_00696 Closed in the default model.

22. Phosphoenolpyruvatecarboxykinase,atp
   ATP C10H12N5O13P3 + Oxaloacetate <-> ADP C10H12N5O10P2 + CO2 + Phosphoenolpyruvate  (peroxisome/glyoxysome)
   Genes: TCDM_05454

23. Hexokinase(D-glucose:ATP)
   A DASH D DASH glucose c + ATP C10H12N5O13P3 -> ADP C10H12N5O10P2 + Alpha-D-glucose 6 phosphate + H+  (cytosol)
   Genes: TCDM_04644

24. Glucose-6-phosphateisomerase,glycosome
   Alpha-D-glucose 6 phosphate <-> D-Fructose 6-phosphate  (cytosol)
   Genes: TCDM_05039

25. Glucose 6 phosphate isomerase, EC 5.3.1.9
   Beta D glucose 6 phosphate C6H11O9P <-> D-Fructose 6-phosphate  (cytosol)
   Genes: TCDM_05039

26. Glucose-6-phosphate isomerase, EC 5.3.1.9, 5.1.3.15
   Alpha-D-glucose 6 phosphate <-> Beta D glucose 6 phosphate C6H11O9P  (cytosol)
   Genes: TCDM_05039

27. Fructose-bisphosphatase, EC 3.1.3.11
   D-Fructose 1,6-bisphosphate + H2O -> D-Fructose 6-phosphate + Phosphate  (cytosol)
   Genes: TCDM_05648

28. Fumarase,glycosome
   Fumarate + H2O <-> L-Malate  (peroxisome/glyoxysome)
   Genes: TCDM_00874

29. Malate dehydrogenase  peroxisomal, EC 1.1.1.37, 1.1.1.299
   L-Malate + NAD+ <-> H+ + NADH + Oxaloacetate  (peroxisome/glyoxysome)
   Genes: TCDM_04026 or TCDM_10378